# CxxC
Organism: Homo sapiens
Source: Lambert2018, binding domain

Members (9):
- CXXC1, CXXC4, CXXC5, DNMT1, FBXL19, KDM2A, KDM2B, TET1, TET3